OptFlux repository model iCY1106: Xenobiotics Biodegradation and Metabolism:Benzoate degradation
Organism: an organism that the file does not name
3 reactions and 3 genes.

reaction | equation | compartment | EC | gene rule | PMID
MAL0862: acetyl-CoA C-acyltransferase | CoA + 3-oxoadipyl-coa ⇌ acetyl coenzyme a + succinyl coenzyme a | mitochondrion | 2.3.1.16 | MA-189-293 | -
MAL0863: acetyl-CoA C-acyltransferase | CoA + 3-oxoadipyl-coa ⇌ acetyl coenzyme a + succinyl coenzyme a | cytoplasm | 2.3.1.16 | (MA-189-293) or (MA-072-257) | -
MAL0864: 3-hydroxybutyryl-CoA dehydrogenase | NADP+ + (S)-3-Hydroxybutanoyl-CoA ⇌ H+ + NADPH + acetoacetyl coenzyme a | cytoplasm | 1.1.1.157 | MA-173-156 | -